Type: synthetic organic

Targets:
checkpoint kinase 1 [CHEK1] (inhibitor, inhibition; pIC50 8.3; human; PMID 22551018)
checkpoint kinase 2 [CHEK2] (inhibitor, inhibition; pIC50 8.0; human; PMID 22551018)

Ligand: AZD7762